# ycgMN

Organism: Bacillus subtilis 168
Source: DBTBS 4.1

Genes
Genes Synonyms Direction Genome position Function COG ID
ycgM
+ 344551..345462 COG0506E
ycgN
+ 345479..347026 COG1012C

Operon evidence: Genome analysis
Reference:

Promoters

Binding factor Regulation Location Absolute position Binding seq.(cis-element) Experimental evidence
Spo0A Positive ND ND ND Molle V, et al. (2003): GS CH

Terminator

Terminator sequence Absolute position Position from stop codon Free energy [kcal/mol] Downstream of
GCGGGACTAAATGGGCATCCTCCCTGCGGGGGTGTCCATTTCATCCATATACT
           >>>>>>>>>>>     <<<<<<<<<<<
347038..347064
12..38
-18.6
ycgN
